# cis-abienol synthase
KEGG ortholog K20517
Symbol: ABS
EC: 4.2.3.140

## Reactions catalysed
  Copal-8-ol diphosphate <=> cis-Abienol + Diphosphate (R10276)

## Pathways
  Diterpenoid biosynthesis (map00904)
  Biosynthesis of secondary metabolites (map01110)
